Glucosylceramides
Canis lupus familiaris, Comparative Toxicogenomics Database, MeSH D005963

Effects on cell and tissue processes:
- [Cyclosporine results in decreased glycosphingolipid biosynthetic process] which results in decreased abundance of Glucosylceramides, in Madin Darby Canine Kidney Cells (PMID 14662772)
- [Ketoconazole results in decreased glycosphingolipid biosynthetic process] which results in decreased abundance of Glucosylceramides, in Madin Darby Canine Kidney Cells (PMID 14662772)
- [RV 538 results in decreased glycosphingolipid biosynthetic process] which results in decreased abundance of Glucosylceramides, in Madin Darby Canine Kidney Cells (PMID 8086032)
- Glucosylceramides results in increased lactosylceramide biosynthetic process, in Madin Darby Canine Kidney Cells (PMID 14662772)
